Kinetic measurements of one enzymatic reaction
Pseudomonas savastanoi: tryptophan 2-monooxygenase (EC 1.13.12.3), iaaM (P06617).
  - forward direction; rate law Ping Pong; recombinant; pH 8.3, 25 °C; concentration(O2) 6e-05 to 0.0012 M, kcat/Km(O2) 6.1e+04 ± 4700 M^-1 s^-1, concentration(unknown compound) 1e-07 M, concentration(L-Methionine) 0.004 to 0.05 M, kcat 5.6 ± 0.2 s^-1, Km(L-Methionine) 0.022 ± 0.002 M, Km(O2) 9e-05 ± 1e-05 M, kcat/Km(L-Methionine) 2.5e+05 ± 1.7e+04 M^-1 s^-1

Reaction: L-Methionine + O2 <-> H2O + CO2 + 3-Methylsulfanylpropanamide (SABIO-RK)